Relations of Homo sapiens METTL13 in Comparative Toxicogenomics Database, through Pathway Commons
This database curates links between chemicals and genes. Its gene-to-gene pairs are inferred by rule, often only because both genes are linked to the same chemical, so the cited papers may not show a direct effect.

METTL13 has its state changed by OGA.
METTL13 is affected by FR900359 [PMID 37730182]; Lactic Acid [PMID 30851411]; N(alpha)-methyl-L-tryptophan [PMID 31054353]; aflatoxin B1 [PMID 27153756]; aristolochic acid A [PMID 33212167]; atrazine [PMID 22378314]; copper(II) sulfate [PMID 19549813]; coumarin [PMID 35688186]; cyclosporin A [PMID 25562108]; doxorubicin [PMID 29803840]; enzyme inhibitor [PMID 23301498]; nickel atom [PMID 23195993]; paracetamol [PMID 21420995]; quercetin [PMID 35688186]; valproic acid [PMID 23179753, 25979313].